NTRK1 (neurotrophic tyrosine kinase, receptor, type 1)
Signalling relations curated in SPIKE. Organism: Homo sapiens.

Member of: RTKs (family); TrkA/B (family)
Upstream: NGF activates (+) NTRK1 by physical interaction. Extracted automatically from Kegg XML filespath:hsa04210 [Nykjaer 2004, PMID 14985763]
Downstream: NTRK1 activates (+) SHC1 by phosphorylation [Stephens 1994, PMID 8155326]
Interacts with: PHLDA3 (Y2H) [PMID 17145710]; PTPN6 (IP) [PMID 15557341]; PTPN1 [PMID 12237455]; NGF (Y2H) [PMID 8155326, 17145710]; SHC1 (IP) [PMID 8155326, 8226808]